Pathway: protoheme biosynthesis
Organism: Rickettsia typhi (strain ATCC VR-144 / Wilmington)

Class: Porphyrin-containing compound metabolism

Sub-pathway: protoheme from protoporphyrin-IX
Step 1 of 1: Ferrochelatase, gene hemH (RT0876), UniProt Q68VM9, EC 4.98.1.1
  heme b + 2 H(+) = protoporphyrin IX + Fe(2+) [RHEA:22584]
  Location: Cytoplasm
  Evidence for the pathway: by sequence model
